N(6)-isonicotinyl-L-lysyl-[protein] + H2O = isonicotinate + L-lysyl-[protein]
Rhea reaction RHEA:83543

Left side:
- N(6)-isonicotinyl-L-lysyl-[protein]: GENERIC:20155; reactive part N(6)-isonicotinyl-L-lysine residue (CHEBI:233146)
- H2O [water]: CHEBI:15377; formula H2O, charge 0; SMILES O
Right side:
- isonicotinate: CHEBI:38186; formula C6H4NO2, charge -1; SMILES O=C([O-])c1ccncc1
- L-lysyl-[protein]: GENERIC:9752; reactive part L-lysine residue (CHEBI:29969)
Reaction SMILES (left to right): *N[C@@H](CCCCNC(=O)C1=CC=NC=C1)C(*)=O.[H]O[H]>>O=C([O-])C1=CC=NC=C1.*N[C@@H](CCCC[NH3+])C(*)=O
Status: approved, chemically balanced.
Specific form of: N(6)-acyl-L-lysyl-[protein] + H2O = a carboxylate + L-lysyl-[protein] (RHEA:85139)

Enzymes curated in Swiss-Prot (8 proteins, 8 organisms):
- Homo sapiens (Human): HDAC3, Histone deacetylase 3 (O15379; physiological direction left-to-right; experimental; PMID:34545082)
- Danio rerio (Zebrafish) (Brachydanio rerio): hdac3, Histone deacetylase 3 (Q803C3; physiological direction left-to-right; by similarity)
- Gallus gallus (Chicken): HDAC3, Histone deacetylase 3 (P56520; physiological direction left-to-right; by similarity)
- Mus musculus (Mouse): Hdac3, Histone deacetylase 3 (O88895; physiological direction left-to-right; by similarity)
- Pongo abelii (Sumatran orangutan) (Pongo pygmaeus abelii): HDAC3, Histone deacetylase 3 (Q5RB76; physiological direction left-to-right; by similarity)
- Rattus norvegicus (Rat): Hdac3, Histone deacetylase 3 (Q6P6W3; physiological direction left-to-right; by similarity)
- Xenopus laevis (African clawed frog): hdac3, Histone deacetylase 3 (Q6IRL9; physiological direction left-to-right; by similarity)
- Xenopus tropicalis (Western clawed frog) (Silurana tropicalis): hdac3, Histone deacetylase 3 (Q28DV3; physiological direction left-to-right; by similarity)

Literature: PMID:34545082
